STAT2: innate immunity interactions
Curated in InnateDB. Organism: Homo sapiens.

STAT1 and IRF9 physically associate with STAT2 (physical association). anti bait coimmunoprecipitation, epithelial cell of lung, lung adenocarcinoma cell line, PMID 21178011
STAT2 physically associates with EIF2AK2 promoter (physical association; EIF2AK2 DNA). chromatin immunoprecipitation assay, epithelial cell of lung, lung adenocarcinoma cell line, PMID 21178011